# (25S)-26-Hydroxycholest-4-en-3-one + 2 Reduced ferredoxin + 2 H+ + Oxygen <=> (25S)-26-Oxocholest-4-en-3-one + 2 Oxidized ferredoxin + 2 H2O
KEGG reaction R11355

Equation:
(25S)-26-Hydroxycholest-4-en-3-one + 2 Reduced ferredoxin + 2 H+ + Oxygen <=> (25S)-26-Oxocholest-4-en-3-one + 2 Oxidized ferredoxin + 2 H2O

Compounds:
- H2O (C00001, H2O)
- Oxygen (C00007, O2)
- H+ (C00080, H)
- Reduced ferredoxin (C00138)
- Oxidized ferredoxin (C00139)
- (25S)-26-Hydroxycholest-4-en-3-one (C20143, C27H44O2)
- (25S)-26-Oxocholest-4-en-3-one (C21304, C27H42O2)

Substrate-product pairs:
- (25S)-26-Hydroxycholest-4-en-3-one / (25S)-26-Oxocholest-4-en-3-one (RC00099)

Enzymes:
- cholest-4-en-3-one 26-monooxygenase [(25S)-3-oxocholest-4-en-26-oate forming] (EC 1.14.15.29)

Comment:
- the second step of three-step reaction (see R11357, R09859+R11355+R11356)

Cross-references:
- RHEA: 51571
